comR
Escherichia coli K-12 MG1655, RegulonDB 14.5

Location: 1168200-1168832, reverse strand
Promoter sequences: the transcription start is the capital letter

Genes in order:
1. comR (b1111): DNA-binding transcriptional repressor ComR

Transcription units:
- comR, from promoter comRp, start -12 from comR, sequence tctggactggtgaacggaggtgattatttttataataacctttcattcacagtcaccaggTacaacggcatcatggcaact; repressed by CRP-cyclic-AMP. Weak evidence.
